Modafinil
Homo sapiens, Comparative Toxicogenomics Database, MeSH D000077408

Interactions in context:
- COMT gene polymorphism affects the susceptibility to Modafinil (PMID 20815183)
- COMT protein affects the susceptibility to Modafinil (PMID 20815183)
- SLC6A3 gene polymorphism affects the susceptibility to Modafinil (PMID 24403155)

Effects on cell and tissue processes:
- Modafinil affects regulation of blood pressure, in Blood Vessels (PMID 18583430)
- Modafinil results in increased regulation of blood pressure, in Blood Vessels (PMID 11981223, 15753235, 17092978)
- Modafinil results in increased regulation of heart rate, in Heart (PMID 11981223, 15753235)
